The Lysine Exporter (LysO) Family (TC 2.A.124)

Transporter Classification Database family. Class 2: Electrochemical Potential-driven Transporters; subclass 2.A: Porters (uniporters, symporters, antiporters).

In E. coli, argO encodes an exporter for l-arginine (Arg) and its toxic analogue canavanine (CAN). It's transcriptional activation and repression occurs in response to Arg and l-lysine (Lys), respectively, mediated by the regulator ArgP. Accordingly, argO and argP mutants are CAN supersensitive (CAN(ss)). ybjE encodes a Lys exporter as reported by Ueda and coworkers (T. Ueda, Y. Nakai, Y. Gunji, R. Takikawa, and Y. Joe, U.S. patents 7,629,142 B2 [December 2009] and 8,383,363 B1 [February 2013] and European patent 1,664,318 B1 [September 2009]). ybjE was isolated as a multicopy suppressor of the CAN(ss) phenotype of a strain lacking ArgO (Pathania and Sardesai 2015). The absence of YbjE did not confer a CAN(ss) phenotype but instead conferred hypersensitivity to the lysine antimetabolite, thialysine, and led to growth inhibition by the dipeptide lysylalanine, due to elevated cellular Lys content. YbjE overproduction resulted in Lys excretion and syntrophic cross-feeding of a Lys auxotroph. Constitutive overexpression of argO promoted Lys cross-feeding that is indicative of a latent Lys export potential of ArgO. Arg modestly repressed ybjE transcription in an ArgR-dependent manner, and ArgR displayed Arg-sensitive binding to the ybjE promoter region in vitro. The reciprocal repression of argO and ybjE, respectively, by Lys and Arg confers the specificity for basic amino acid export by distinct paths. Such cross-repression contributes to maintenance of cytoplasmic Arg/Lys balance (Pathania and Sardesai 2015).

The generalized reaction catalyzed by LysO) is:

Lysine (in) + H+ (out) → Lysine (out) + H+ (in).